Candidate Homo sapiens genes, from OCR of the figure and alias matching: FGF23, WAS, FGFR4, GSK3B, CTNNB1

Caption: Schematic illustration the contribution of FGF23 induced by post-infarct heart failure to promoting renal fibrosis. Myocardial infarction and heart failure up-regulates FGF23 in cardiomyocytes and increases FGF23 protein level in the kidneys through blood circulation. FGF23 binds FGFR4 in renal fibroblasts and then activates p-GSK3β/p-β-catenin/TGF-β/Vimentin/Collagen I signaling pathway to promote renal fibrosis. Intervention with FGF23 overexpression or FGFR antagonist or β-catenin inhibitor can change the degree of renal fibrosis. MI, myocardial infarction; HF, heart failure; FGF23, fibroblast growth factor 23; RBC, red blood cell; FGFR4, fibroblast growth factor receptor 4; p-GSK3β, phosphorylated glycogen synthase kinase-3 beta; p-β-catenin, phosphorylated beta-catenin; TGF-β, transforming growth factor-beta; PD173074, FGF receptor antagonist; BLU9931: FGFR4 antagonist; IGC001, β-catenin antagonist; ↑, activation; Т, inhibition.
Paper: Excessive fibroblast growth factor 23 promotes renal fibrosis in mice with type 2 cardiorenal syndrome. Huixin Hao, et al. Aging (Albany NY). 2021 Jan 31;13(2):2982-3009. PMC7880350, Figure 8
Pathway figure: Schematic illustration the contribution of FGF23 induced by post-infarct heart failure to promoting renal fibrosis
